S -methyl-5-thio-α-D-ribose 1-phosphate degradation I (PWY-6755)

Organism: Pseudomonas aeruginosa PAO1
Source: PAMDB

Proteins
5-methylthioribose-1-phosphate isomerase MtnA probable initiation factor 2 subunit (class 3) (PA3169); probable sugar aldolase (PA1683)

Metabolites
L-methionine; oxygen; 2-oxo-4-methylthiobutanoate; formate; 1,2-dihydroxy-5-(methylthio)pent-1-en-3-one; phosphate; H+; 2-hydroxy-5-(methylthio)-3-oxopent-1-enyl+phosphate; 5-(methylthio)-2,3-dioxopentyl+phosphate; H2O; S-methyl-5-thio-alpha-D-ribose+1-phosphate; 5-methylthioribulose+1-phosphate